MNXR108543: L-rhamnofuranose:NAD+ 1-oxidoreductase

Reaction: NADH (MNXM10) + L-rhamnono-1,4-lactone (MNXM1929) + H(+) (MNXM1) = L-rhamnofuranose (MNXM3040) + NAD(+) (MNXM8)
Mass and charge balanced.
EC numbers: 1.1.1.173 (L-rhamnose 1-dehydrogenase); 1.1.1.378 (L-rhamnose 1-dehydrogenase [NAD(P)(+)])

The same reaction in each source database:
- KEGG R03942 (L-rhamnofuranose:NAD+ 1-oxidoreductase): L-Rhamnofuranose + NAD+ <=> L-Rhamnono-1,4-lactone + NADH + H+
- MetaCyc L-RHAMNOSE-1-DEHYDROGENASE-RXN: L-rhamnofuranose + NAD+ <=> L-rhamnono-1,4-lactone + NADH + H+
- Rhea 12649: L-rhamnofuranose + NAD(+) = L-rhamnono-1,4-lactone + NADH + H(+)
- ModelSEED rxn02770 (L-Rhamnofuranose:NAD+ 1-oxidoreductase; L-rhamnofuranose:NAD+ 1-oxidoreductase; L-rhamnose 1-dehydrogenase; R03942): NAD + L-Rhamnofuranose = NADH + H+ + L-Rhamno-1,4-lactone
